Type: protein
Organism: Homo sapiens

Targets:
1. [this protein] up-regulates the activity of CRYGC by binding. PMID 20621668
2. [this protein] up-regulates the activity of CRYGD by binding. PMID 20621668
3. [this protein] up-regulates the activity of CRYGS by binding. PMID 20621668

Regulator: CRYAB
Identifier: P02511
Protein name: Alpha-crystallin B chain